dTDP-4-O-demethyl-β-L-noviose biosynthesis

Source: MetaCyc pathway diagram

Identifier: PWY-7301

Processes:
1. α-D-glucopyranose 1-phosphate + H+ + dTTP <=> dTDP-α-D-glucose + diphosphate
   catalysed by: GerD; glucose-1-phosphate thymidylyltransferase; MtmD; RffH; NovV; OleS; MegL; RfbA (needs or is activated by Mg2+) (inhibited by diphosphate, UDP-D-glucose, dTDP-α-D-glucose, dTDP-β-L-rhamnose); Gtt; RfbA; RmlA; JadQ; DnmL
2. dTDP-α-D-glucose => dTDP-4-dehydro-6-deoxy-α-D-glucopyranose + H2O
   catalysed by: GerE; JadT; OleE; DesIV; Gdh (needs or is activated by NAD+) (inhibited by dTDP, dTTP); Gdh (needs or is activated by NAD+); dTDP-glucose 4,6-dehydratase; MegM; NovT; RavE; dTDP-glucose-4,6-dehydratase; RmlB; RfbB (needs or is activated by NAD+) (inhibited by R'C(R)SH, TDP-6-deoxy-D-glucose); DnmM; RffG; MtmE
3. dTDP-4-dehydro-6-deoxy-α-D-glucopyranose => dTDP-4-dehydro-β-L-rhamnose
   catalysed by: RfbC; NovW; Epi; dTDP-4-dehydro-6-deoxy-glucose-3,5-epimerase; DnmU
4. SAM + dTDP-4-dehydro-β-L-rhamnose => dTDP-4-dehydro-5-methyl-β-L-rhamnose + H+ + SAH
   catalysed by: NovU
5. H+ + dTDP-4-dehydro-5-methyl-β-L-rhamnose + NADH => dTDP-4-O-demethyl-β-L-noviose + NAD+
   catalysed by: NovS
